Curated model of A. baumannii AB5075 (BioModels MODEL2406250009): genome-scale metabolic model of Acinetobacter baumannii AB5075
This is the curated model of A. baumanniiAB5075 published by Leonidou et al., 2023.

The model has 2207 reactions, 1525 metabolites and 1014 genes. Metabolites by compartment: cytosol 969, periplasm 309, extracellular space 247.
The model assigns no subsystems; reactions are grouped by the KEGG pathway of their KEGG reaction, so a group may be only a fragment of its pathway.

Subsystems (reactions, genes):
- Reactions with no subsystem: 722, 348
- Transport reactions: 656, 273
- Exchange and demand reactions: 200, 0
- Purine metabolism: 71, 58
- Pyrimidine metabolism: 45, 34
- Arginine and proline metabolism: 35, 39
- Fatty acid degradation: 35, 23
- Glyoxylate and dicarboxylate metabolism: 28, 35
- Cysteine and methionine metabolism: 28, 24
- Carbon fixation pathways in prokaryotes: 26, 43
- Alanine, aspartate and glutamate metabolism: 24, 37
- Fatty acid elongation: 23, 13
- Glycine, serine and threonine metabolism: 23, 30
- Pyruvate metabolism: 22, 35
- Methane metabolism: 20, 27
- Phenylalanine, tyrosine and tryptophan biosynthesis: 20, 26
- Fatty acid biosynthesis: 19, 17
- Amino sugar and nucleotide sugar metabolism: 18, 15
- Nicotinate and nicotinamide metabolism: 18, 18
- Lysine degradation: 17, 19
- Butanoate metabolism: 17, 40
- One carbon pool by folate: 17, 15
- Benzoate degradation: 16, 26
- Propanoate metabolism: 15, 26
- Porphyrin and chlorophyll metabolism: 15, 15
- Valine, leucine and isoleucine degradation: 14, 17
- Tyrosine metabolism: 13, 18
- Histidine metabolism: 13, 13
- Valine, leucine and isoleucine biosynthesis: 12, 12
- Glycolysis / Gluconeogenesis: 12, 21
- Lipopolysaccharide biosynthesis: 12, 11
- Pentose phosphate pathway: 11, 10
- Glutathione metabolism: 11, 13
- Riboflavin metabolism: 11, 12
- Carbon fixation in photosynthetic organisms: 11, 18
- Nitrogen metabolism: 11, 15
- Fructose and mannose metabolism: 11, 4
- Terpenoid backbone biosynthesis: 10, 12
- Folate biosynthesis: 10, 13
- Pantothenate and CoA biosynthesis: 10, 9
- Phenylalanine metabolism: 9, 14
- Vitamin B6 metabolism: 9, 5
- Lysine biosynthesis: 9, 9
- Citrate cycle (TCA cycle): 8, 10
- Sulfur metabolism: 8, 11
- Ascorbate and aldarate metabolism: 8, 4
- Ubiquinone and other terpenoid-quinone biosynthesis: 7, 10
- Tryptophan metabolism: 7, 18
- D-Glutamine and D-glutamate metabolism: 7, 10
- Peptidoglycan biosynthesis: 6, 6
- Starch and sucrose metabolism: 6, 4
- Pentose and glucuronate interconversions: 6, 4
- Taurine and hypotaurine metabolism: 5, 6
- Glycerolipid metabolism: 5, 8
- Cyanoamino acid metabolism: 5, 2
- Aminobenzoate degradation: 5, 7
- Thiamine metabolism: 5, 5
- Galactose metabolism: 5, 6
- Tropane, piperidine and pyridine alkaloid biosynthesis: 4, 7
- Phenylpropanoid biosynthesis: 4, 2
- Styrene degradation: 4, 3
- Glycerophospholipid metabolism: 4, 6
- Biosynthesis of unsaturated fatty acids: 3, 3
- beta-Alanine metabolism: 3, 5
- Synthesis and degradation of ketone bodies: 3, 7
- Toluene degradation: 3, 2
- Biosynthesis of siderophore group nonribosomal peptides: 3, 3
- Butirosin and neomycin biosynthesis: 3, 4
- Glucosinolate biosynthesis: 3, 2
- Isoquinoline alkaloid biosynthesis: 2, 6
- D-Alanine metabolism: 2, 3
- Streptomycin biosynthesis: 2, 0
- Inositol phosphate metabolism: 2, 2
- Novobiocin biosynthesis: 2, 6
- Tetracycline biosynthesis: 1, 4
- Aflatoxin biosynthesis: 1, 4
- C5-Branched dibasic acid metabolism: 1, 3
- Chloroalkane and chloroalkene degradation: 1, 2
- Biosynthesis of type II polyketide products: 1, 4
- Aminoacyl-tRNA biosynthesis: 1, 2
- Caprolactam degradation: 1, 1
- Polycyclic aromatic hydrocarbon degradation: 1, 2
- Benzoxazinoid biosynthesis: 1, 2
- Atrazine degradation: 1, 7

Biomass reaction Biomass reaction: 0.00022315 10-Formyltetrahydrofolate [cytosol] + 0.514035 L-Alanine [cytosol] + 0.00022315 S-Adenosyl-L-methionine [cytosol] + 0.295991 L-Arginine [cytosol] + 0.241217 L-Asparagine [cytosol] + 0.241217 L-Aspartate [cytosol] + 54.1613 ATP [cytosol] + 0.00520851 Calcium [cytosol] + 0.00520851 Chloride [cytosol] + 0.000576388 Coenzyme A [cytosol] + 0.000100067 Co2+ [cytosol] + 0.133598 CTP [cytosol] + 0.000709478 Cu2+ [cytosol] + 0.0916417 L-Cysteine [cytosol] + 0.0261836 DATP [cytosol] + 0.0270352 DCTP [cytosol] + 0.0270352 DGTP [cytosol] + 0.0261836 DTTP [cytosol] + 0.00022315 Flavin adenine dinucleotide oxidized [cytosol] + 0.00671952 Fe2+ [cytosol] + 0.00781326 Fe3+ [cytosol] + 0.263337 L-Glutamine [cytosol] + 0.263337 L-Glutamate [cytosol] + 0.613051 Glycine [cytosol] + 0.215241 GTP [cytosol] + 48.6343 H2O [cytosol] + 0.0948018 L-Histidine [cytosol] + 0.290725 L-Isoleucine [cytosol] + 0.195325 Potassium [cytosol] + 0.0194691 KDO(2)-lipid IV(A) [periplasm] + 0.450835 L-Leucine [cytosol] + 0.343392 L-Lysine [cytosol] + 0.15379 L-Methionine [cytosol] + 0.00868085 Magnesium [cytosol] + 0.00022315 5,10-Methylenetetrahydrofolate [cytosol] + 0.000691466 Mn2+ [cytosol] + 0.000100067 Menaquinol 8 [cytosol] + 0.0139034 Two disacharide linked murein units, pentapeptide crosslinked tetrapeptide (A2pm->D-ala) (middle of chain) [periplasm] + 0.00183223 Nicotinamide adenine dinucleotide [cytosol] + 0.000447301 Nicotinamide adenine dinucleotide phosphate [cytosol] + 0.01788 Phosphatidylethanolamine (dihexadecanoyl, n-C16:0) [cytosol] + 0.045977 Phosphatidylethanolamine (dihexadecanoyl, n-C16:0) [periplasm] + 0.0541905 Phosphatidylethanolamine (dihexadec-9enoyl, n-C16:1) [cytosol] + 0.0210742 Phosphatidylethanolamine (dihexadec-9enoyl, n-C16:1) [periplasm] + 0.18539 L-Phenylalanine [cytosol] + 0.00022315 Protoheme [cytosol] + 0.221204 L-Proline [cytosol] + 0.00022315 Pyridoxal 5'-phosphate [cytosol] + 0.00022315 Riboflavin [cytosol] + 0.215937 L-Serine [cytosol] + 0.00022315 Siroheme [cytosol] + 0.00434092 Sulfate [cytosol] + 0.00022315 5,6,7,8-Tetrahydrofolate [cytosol] + 0.00022315 Thiamine diphosphate [cytosol] + 0.253858 L-Threonine [cytosol] + 0.0568813 L-Tryptophan [cytosol] + 0.137989 L-Tyrosine [cytosol] + 0.144201 UTP [cytosol] + 0.423447 L-Valine [cytosol] + 0.00034123 Zinc [cytosol] => 53.9864 ADP [cytosol] + 53.9864 H+ [cytosol] + 53.982 Phosphate [cytosol] + 0.774424 Diphosphate [cytosol]